DVL1 (dishevelled segment polarity protein 1)
Homo sapiens, PhosphoSitePlus regulatory sites

Protein type: Inhibitor
UniProt: O14640

Modified sites with a known effect (2):
- K69 acetylation: EIFDDNAkLPCFNGR | function: intracellular localization | process: transcription, inhibited | note: nuclear localization | PMID 31700102
- K285 acetylation: IYIGSIMkGGAVAAD | function: intracellular localization | process: transcription, inhibited | note: nuclear localization | PMID 31700102
